MNXR160182: reaction in the MetaNetX namespace

Reaction: (3R)-3-hydroxymyristoyl-[acp] + NAD(+) = 3-oxo-myristoyl-[acp] + NADH
Not balanced or not checked.
Compounds:
- (3R)-3-hydroxymyristoyl-[acp] (MNXM1093327; biggM:m3yristacp)
- NAD(+) (MNXM8; chebi:57540), C21H26N7O14P2, charge -1, SMILES NC(=O)C1=CC=C[N+]([C@@H]2O[C@H](COP(=O)([O-])OP(=O)([O-])OC[C@H]3O[C@@H](N4C=NC5=C4N=CN=C5N)[C@H](O)[C@@H]3O)[C@@H](O)[C@H]2O)=C1
- 3-oxo-myristoyl-[acp] (MNXM1093501; biggM:oxo3myristacp)
- NADH (MNXM10; chebi:57945), C21H27N7O14P2, charge -2, SMILES NC(=O)C1=CN([C@@H]2O[C@H](COP(=O)([O-])OP(=O)([O-])OC[C@H]3O[C@@H](N4C=NC5=C4N=CN=C5N)[C@H](O)[C@@H]3O)[C@@H](O)[C@H]2O)C=CC1

The same reaction in each source database:
- BiGG OMR2: Nicotinamide adenine dinucleotide + (3R)-3-hydroxymyristoyl-[acp] = H+ + Nicotinamide adenine dinucleotide - reduced + 3-oxo-myristoyl-[acp]
